NKAIN1 (Homo sapiens): relations recorded in HumanCyc
These relations were computed from reaction records, so a cited paper may support only one of the underlying steps.

NKAIN1 catalyses a step that follows the step catalysed by HCN1; HCN2; HCN3; HCN4; KCNA7; KCNAB2; KCND1; KCNH2; KCNH4; KCNK10; KCNK16; KCNK2; KCNK6; KCNN2; KCNN4; KCNQ1; KCNQ2; MFSD4B; NALCN; SCLT1; SCN10A; SCN11A; SCN1A; SCN1B; SCN2A.
NKAIN1 catalyses a step that follows the step catalysed by SCN2B; SCN3A; SCN3B; SCN4A; SCN4B; SCN5A; SCN7A; SCN9A; SCNN1A; SCNN1B; SCNN1D; SCNN1G; SLC10A1; SLC17A1; SLC17A2; SLC17A3; SLC1A1 [PMID 7914198]; SLC1A2 [PMID 7521911]; SLC1A3; SLC1A4 [PMID 11824937]; SLC1A5 [PMID 8702519]; SLC1A6; SLC20A1 [PMID 8041748, 29216956]; SLC20A2 [PMID 12205090, 29216956]; SLC23A1.
NKAIN1 catalyses a step that follows the step catalysed by SLC23A2; SLC24A1; SLC28A2 [PMID 9435697]; SLC34A1; SLC34A2 [PMID 10610722, 12893629, 20510259]; SLC34A3; SLC38A1 [PMID 10891391]; SLC38A2 [PMID 10930503]; SLC38A5; SLC44A1; SLC4A10; SLC4A11; SLC4A5 [PMID 11788353]; SLC4A8 [PMID 11133997]; SLC5A1; SLC5A10; SLC5A11; SLC5A2; SLC5A3; SLC5A4; SLC5A5; SLC5A7; SLC5A9; SLC6A1; SLC6A11.
NKAIN1 catalyses a step that follows the step catalysed by SLC6A12; SLC6A13; SLC6A18 [PMID 19478081]; SLC6A2; SLC6A3; SLC6A4; SLC6A5; SLC6A6; SLC6A7; SLC6A8 [PMID 7953292]; SLC6A9; SLC8A3; SLC9A1; SLC9A2; SLC9A3; SLC9A4; SLC9A5; SLC9A6; SLC9A7; SLC9A8; SLC9A9; SLC9C1; SLC9C2.
NKAIN1 catalyses a step that precedes the step catalysed by HCN1; HCN2; HCN3; HCN4; KCNA7; KCNAB2; KCND1; KCNH2; KCNH4; KCNK10; KCNK16; KCNK2; KCNK6; KCNN2; KCNN4; KCNQ1; KCNQ2; MFSD4B; NALCN; SCLT1; SCN10A; SCN11A; SCN1A; SCN1B; SCN2A.
NKAIN1 catalyses a step that precedes the step catalysed by SCN2B; SCN3A; SCN3B; SCN4A; SCN4B; SCN5A; SCN7A; SCN9A; SCNN1A; SCNN1B; SCNN1D; SCNN1G; SLC10A1; SLC17A1; SLC17A2; SLC17A3; SLC1A1 [PMID 7914198]; SLC1A2 [PMID 7521911]; SLC1A3; SLC1A4 [PMID 11824937]; SLC1A5 [PMID 8702519]; SLC1A6; SLC20A1 [PMID 8041748, 29216956]; SLC20A2 [PMID 12205090, 29216956]; SLC23A1.
NKAIN1 catalyses a step that precedes the step catalysed by SLC23A2; SLC24A1; SLC28A2 [PMID 9435697]; SLC34A1; SLC34A2 [PMID 10610722, 12893629, 20510259]; SLC34A3; SLC38A1 [PMID 10891391]; SLC38A2 [PMID 10930503]; SLC38A5; SLC44A1; SLC4A10; SLC4A11; SLC4A5 [PMID 11788353]; SLC4A8 [PMID 11133997]; SLC5A1; SLC5A10; SLC5A11; SLC5A2; SLC5A3; SLC5A4; SLC5A5; SLC5A7; SLC5A9; SLC6A1; SLC6A11.
NKAIN1 catalyses a step that precedes the step catalysed by SLC6A12; SLC6A13; SLC6A18 [PMID 19478081]; SLC6A2; SLC6A3; SLC6A4; SLC6A5; SLC6A6; SLC6A7; SLC6A8 [PMID 7953292]; SLC6A9; SLC8A3; SLC9A1; SLC9A2; SLC9A3; SLC9A4; SLC9A5; SLC9A6; SLC9A7; SLC9A8; SLC9A9; SLC9C1; SLC9C2.
NKAIN1 controls transport of the chemical potassium(1+); sodium(1+).